1-O-feruloyl-beta-D-glucose:amaranthin feruloyltransferase
KEGG reaction R08819

## Equation
Amaranthin + 1-O-Feruloyl-beta-D-glucose <=> Celosianin II + D-Glucose

## Compounds
  D-Glucose (C00031, C6H12O6)
  Amaranthin (C08537, C30H34N2O19)
  Celosianin II (C08542, C40H42N2O22)
  1-O-Feruloyl-beta-D-glucose (C17759, C16H20O9)

## Substrate-product pairs
  D-Glucose / 1-O-Feruloyl-beta-D-glucose (RC00055)
  Amaranthin / Celosianin II (RC00055)

## Pathways
  Betalain biosynthesis (map00965)
  Metabolic pathways (map01100)
  Biosynthesis of secondary metabolites (map01110)

## Enzymes
  (EC 2.3.1.-)
